Drug: Tesicam (USAN)
KEGG drug D06082

## Properties
Formula: C16H11ClN2O3
Exact mass: 314.0458
Mol weight: 314.72

## Efficacy
Anti-inflammatory

## Class
Anti-inflammatory
DG01504  Nonsteroidal anti-inflammatory drug (NSAID)
DG01910  Anti-inflammatory drug, oxicams

## Classification
Drug groups > Anti-inflammatory > DG01504  Nonsteroidal anti-inflammatory drug (NSAID) > DG01910  Anti-inflammatory drug, oxicams

## Comment
Oxicams

## Cross-references
CAS: 21925-88-2
PubChem: 47207740
LigandBox: D06082
NIKKAJI: J10.897I
